EC 3.5.1.88: peptide deformylase (BRENDA) (part 8 of 12)
Reaction: formyl-L-methionyl peptide + H2O = formate + methionyl peptide

Ananthula, R.S.; Ravikumar, M.; Mahmood, S.K.; Kumar, M.N. Insights from ligand and structure based methods in virtual screening of selective Ni-peptide deformylase inhibitors (2012), J. Mol. Model., 18, 693-708.
Organisms: Staphylococcus aureus
Protein: def (P68826)
Natural substrates and products: N-formyl-L-methionine polypeptide + H2O -> formate + methionine-polypeptide
Metals and ions: Zn2+ (contains zinc in the binding site)
Inhibitors (-): (2E)-3-(2,5-dihydroxyphenyl)-1-(2-hydroxy-4,6-dimethoxyphenyl)prop-2-en-1-one; (2R)-N4-hydroxy-N1-[(2R)-1-[(2R)-2-(hydroxymethyl)pyrrolidin-1-yl]-3-methyl-1-oxobutan-2-yl]-2-pentylbutanediamide; (2S)-2-[[(9H-fluoren-9-ylmethoxy)carbonyl]amino]pent-4-ynoic acid; (2S,3R,4S,5R,6R)-2-[(5-bromo-1H-indol-3-yl)oxy]-6-(hydroxymethyl)tetrahydro-2H-pyran-3,4,5-triol; (2S,3R,4S,5S,6R)-2-[(5-bromo-6-chloro-1H-indol-3-yl)oxy]-6-(hydroxymethyl)tetrahydro-2H-pyran-3,4,5-triol; 1-(methylamino)-3-[2-(prop-2-en-1-yl)phenoxy]propan-2-ol; 1-[(2R)-3-cyclopentyl-2-[[formyl(hydroxy)amino]methyl]propanoyl]-N-(2,2-dimethylpropanoyl)-L-prolinamide; 1-[(2R)-3-cyclopentyl-2-[[formyl(hydroxy)amino]methyl]propanoyl]-N-(2-methylpropanoyl)-L-prolinamide; 1-[(2R)-3-cyclopentyl-2-[[formyl(hydroxy)amino]methyl]propanoyl]-N-(3-methylbutanoyl)-L-prolinamide; 1-[(2R)-3-cyclopentyl-2-[[formyl(hydroxy)amino]methyl]propanoyl]-N-(cyclopropylcarbonyl)-L-prolinamide; 1-[(2R)-3-cyclopentyl-2-[[formyl(hydroxy)amino]methyl]propanoyl]-N-(methoxyacetyl)-L-prolinamide; 2-(4-benzyl-3-oxo-3,4-dihydro-2H-1,4-benzothiazin-2-yl)-N-oxoacetamide; 2-(4-[2-[(2,5-difluorophenyl)amino]-2-oxoethyl]-3-oxo-3,4-dihydro-2H-1,4-benzothiazin-2-yl)-N-oxoacetamide; 2-(biphenyl-4-yl)-N-oxoacetamide; 2-amino-N-[(1S,2S)-1-hydroxy-1-phenylpropan-2-yl]-N-methylacetamide; 2-[(3-aminopropanoyl)amino]-3-phenylpropanoic acid; 2-[2-[(2-hydroxyethyl)amino]-1H-benzimidazol-1-yl]-1-phenylethanone; 2-[4-(3,3-dimethyl-2-oxobutyl)-3-oxo-3,4-dihydro-2H-1,4-benzothiazin-2-yl]-N-oxoacetamide; 2-[4-(3-methylbutyl)-3-oxo-3,4-dihydro-2H-1,4-benzothiazin-2-yl]-N-oxoacetamide; 2-[4-(cyclobutylmethyl)-3-oxo-3,4-dihydro-2H-1,4-benzothiazin-2-yl]-N-oxoacetamide; 5-[[(2-chlorophenyl)sulfanyl]methyl]-N-hydroxy-1,2-oxazole-3-carboxamide; 5-[[(3,4-dichlorophenyl)sulfanyl]methyl]-N-hydroxy-1,2-oxazole-3-carboxamide; 5-[[(3-chlorophenyl)sulfonyl]methyl]-N-hydroxy-1,2-oxazole-3-carboxamide; 5-[[(4-chlorophenyl)sulfanyl]methyl]-N-hydroxy-1,2-oxazole-3-carboxamide; 5-[[(4-methoxyphenyl)sulfonyl]methyl]-1,2-oxazole-3-carbohydrazide; diprop-2-en-1-yl (2S)-2-aminobutanedioate; ethyl 2-amino-3-(benzylsulfanyl)propanoate; ethyl 2-amino-6-bromo-4-(1-cyano-2-ethoxy-2-oxoethyl)-4H-chromene-3-carboxylate; methyl 4-(2-benzylbenzoyl)-2,5-dimethyl-1H-pyrrole-3-carboxylate; N-(5-fluoro-1-oxidopyridin-2-yl)-1-[(2R)-2-[[formyl(hydroxy)amino]methyl]hexanoyl]-L-prolinamide; N-(benzyloxy)-2-(3-oxo-3,4-dihydro-2H-1,4-benzothiazin-2-yl)acetamide; N-(cyclobutylcarbonyl)-1-[(2R)-3-cyclopentyl-2-[[formyl(hydroxy)amino]methyl]propanoyl]-L-prolinamide; N-(cyclohexylcarbonyl)-1-[(2R)-3-cyclopentyl-2-[[formyl(hydroxy)amino]methyl]propanoyl]-L-prolinamide; N-(cyclopentylcarbonyl)-1-[(2R)-3-cyclopentyl-2-[[formyl(hydroxy)amino]methyl]propanoyl]-L-prolinamide; N-acetyl-1-[(2R)-3-cyclopentyl-2-[[formyl(hydroxy)amino]methyl]propanoyl]-L-prolinamide; N-benzoyl-1-[(2R)-3-cyclopentyl-2-[[formyl(hydroxy)amino]methyl]propanoyl]-L-prolinamide; N-hydroxy-5-([[2-(propan-2-yl)phenyl]sulfanyl]methyl)-1,2-oxazole-3-carboxamide; N-hydroxy-5-([[4-(trifluoromethyl)phenyl]sulfanyl]methyl)-1,2-oxazole-3-carboxamide; N-methoxy-2-(3-oxo-3,4-dihydro-2H-1,4-benzothiazin-2-yl)acetamide; N-methoxy-N-methyl-2-(3-oxo-3,4-dihydro-2H-1,4-benzothiazin-2-yl)acetamide; N-oxo-2-[3-oxo-4-(2-phenylethyl)-3,4-dihydro-2H-1,4-benzothiazin-2-yl]acetamide; N-oxo-2-[3-oxo-4-(tetrahydro-2H-pyran-2-ylmethyl)-3,4-dihydro-2H-1,4-benzothiazin-2-yl]acetamide; N-oxo-2-[3-oxo-4-[2-oxo-2-(pyrrolidin-1-yl)ethyl]-3,4-dihydro-2H-1,4-benzothiazin-2-yl]acetamide; N-[(2R)-2-(cyclopentylmethyl)-3-(2-[5-fluoro-6-[(9aS)-hexahydropyrazino[2,1-c][1,4]oxazin-8(1H)-yl]-2-methylpyrimidin-4-yl]hydrazinyl)-3-oxopropyl]-N-hydroxyformamide; naphthalen-1-yl[[3-(trifluoromethyl)benzyl]amino]acetic acid
IC50: 0.000002 mM for (2R)-N4-hydroxy-N1-[(2R)-1-[(2R)-2-(hydroxymethyl)pyrrolidin-1-yl]-3-methyl-1-oxobutan-2-yl]-2-pentylbutanediamide (pH and temperature not specified in the publication); 0.000005 mM for 2-[4-(3-methylbutyl)-3-oxo-3,4-dihydro-2H-1,4-benzothiazin-2-yl]-N-oxoacetamide (pH and temperature not specified in the publication); 0.000005 mM for N-oxo-2-[3-oxo-4-(2-phenylethyl)-3,4-dihydro-2H-1,4-benzothiazin-2-yl]acetamide (pH and temperature not specified in the publication); 0.000012 mM for 2-(4-benzyl-3-oxo-3,4-dihydro-2H-1,4-benzothiazin-2-yl)-N-oxoacetamide (pH and temperature not specified in the publication); 0.000018 mM for N-oxo-2-[3-oxo-4-(tetrahydro-2H-pyran-2-ylmethyl)-3,4-dihydro-2H-1,4-benzothiazin-2-yl]acetamide (pH and temperature not specified in the publication); 0.000041 mM for 2-[4-(cyclobutylmethyl)-3-oxo-3,4-dihydro-2H-1,4-benzothiazin-2-yl]-N-oxoacetamide (pH and temperature not specified in the publication); 0.00005 mM for 2-[4-(3,3-dimethyl-2-oxobutyl)-3-oxo-3,4-dihydro-2H-1,4-benzothiazin-2-yl]-N-oxoacetamide (pH and temperature not specified in the publication); 0.000058 mM for 2-(4-[2-[(2,5-difluorophenyl)amino]-2-oxoethyl]-3-oxo-3,4-dihydro-2H-1,4-benzothiazin-2-yl)-N-oxoacetamide (pH and temperature not specified in the publication); 0.000074 mM for N-methoxy-2-(3-oxo-3,4-dihydro-2H-1,4-benzothiazin-2-yl)acetamide (pH and temperature not specified in the publication); 0.00023 mM for N-(benzyloxy)-2-(3-oxo-3,4-dihydro-2H-1,4-benzothiazin-2-yl)acetamide (pH and temperature not specified in the publication); 0.0004 mM for N-oxo-2-[3-oxo-4-[2-oxo-2-(pyrrolidin-1-yl)ethyl]-3,4-dihydro-2H-1,4-benzothiazin-2-yl]acetamide (pH and temperature not specified in the publication); 0.0017 mM for 5-[[(3-chlorophenyl)sulfonyl]methyl]-N-hydroxy-1,2-oxazole-3-carboxamide (pH and temperature not specified in the publication); 0.002 mM for N-methoxy-N-methyl-2-(3-oxo-3,4-dihydro-2H-1,4-benzothiazin-2-yl)acetamide (pH and temperature not specified in the publication); 0.002 mM for 5-[[(3,4-dichlorophenyl)sulfanyl]methyl]-N-hydroxy-1,2-oxazole-3-carboxamide (pH and temperature not specified in the publication); 0.0023 mM for 5-[[(4-chlorophenyl)sulfanyl]methyl]-N-hydroxy-1,2-oxazole-3-carboxamide (pH and temperature not specified in the publication); 0.0038 mM for 5-[[(2-chlorophenyl)sulfanyl]methyl]-N-hydroxy-1,2-oxazole-3-carboxamide (pH and temperature not specified in the publication); 0.0065 mM for 5-[[(4-methoxyphenyl)sulfonyl]methyl]-1,2-oxazole-3-carbohydrazide (pH and temperature not specified in the publication); 0.0076 mM for N-hydroxy-5-([[2-(propan-2-yl)phenyl]sulfanyl]methyl)-1,2-oxazole-3-carboxamide (pH and temperature not specified in the publication); 0.0087 mM for N-hydroxy-5-([[4-(trifluoromethyl)phenyl]sulfanyl]methyl)-1,2-oxazole-3-carboxamide (pH and temperature not specified in the publication); 0.05 mM for 2-(biphenyl-4-yl)-N-oxoacetamide (pH and temperature not specified in the publication); 0.1 mM for naphthalen-1-yl[[3-(trifluoromethyl)benzyl]amino]acetic acid (pH and temperature not specified in the publication)
Names used: Ni-peptide deformylase; Staphylococcus aureus

Bao, X.; Pachikara, N.D.; Oey, C.B.; Balakrishnan, A.; Westblade, L.F.; Tan, M.; Chase, T.; Nickels, B.E.; Fan, H. Non-coding nucleotides and amino acids near the active site regulate peptide deformylase expression and inhibitor susceptibility in Chlamydia trachomatis (2011), Microbiology, 157, 2569-2581.
Organisms: Chlamydia trachomatis, Chlamydia trachomatis GR10
Substrates and products: N-formyl-Met-Ala-Ser + H2O -> formate + Met-Ala-Ser [Chlamydia trachomatis, Chlamydia trachomatis GR10]
Inhibitors (-): N-(R)-[2-(hydroxyaminocarbonyl)methyl]-4-methylpentanoyl-L-naphthylalanyl-L-alanine amide [Chlamydia trachomatis]; N-[(2R)-2-(hydroxamidocarbonylmethyl)-4-methylpentanoyl]-L-tryptophan methylamide [Chlamydia trachomatis]
Ki: 0.000148 mM for N-[(2R)-2-(hydroxamidocarbonylmethyl)-4-methylpentanoyl]-L-tryptophan methylamide (mutant enzyme R137S, at pH 7.2 and 37°C) [Chlamydia trachomatis]; 0.00016 mM for N-[(2R)-2-(hydroxamidocarbonylmethyl)-4-methylpentanoyl]-L-tryptophan methylamide (wild type enzyme, at pH 7.2 and 37°C) [Chlamydia trachomatis]; 0.001 mM for N-[(2R)-2-(hydroxamidocarbonylmethyl)-4-methylpentanoyl]-L-tryptophan methylamide (mutant enzyme F134C/R137S, at pH 7.2 and 37°C) [Chlamydia trachomatis]; 143 mM for N-[(2R)-2-(hydroxamidocarbonylmethyl)-4-methylpentanoyl]-L-tryptophan methylamide (mutant enzyme F134C, at pH 7.2 and 37°C) [Chlamydia trachomatis]
KM: 5 mM for N-formyl-Met-Ala-Ser (wild type enzyme, at pH 7.2 and 37°C) [Chlamydia trachomatis]; 9.2 mM for N-formyl-Met-Ala-Ser (mutant enzyme F134C, at pH 7.2 and 37°C) [Chlamydia trachomatis]; 9.3 mM for N-formyl-Met-Ala-Ser (mutant enzyme R137S, at pH 7.2 and 37°C) [Chlamydia trachomatis]; 48 mM for N-formyl-Met-Ala-Ser (mutant enzyme F134C/R137S, at pH 7.2 and 37°C) [Chlamydia trachomatis]
kcat: 6.4 s-1 for N-formyl-Met-Ala-Ser (wild type enzyme, at pH 7.2 and 37°C) [Chlamydia trachomatis]; 19.6 s-1 for N-formyl-Met-Ala-Ser (mutant enzyme F134C, at pH 7.2 and 37°C) [Chlamydia trachomatis]; 22.1 s-1 for N-formyl-Met-Ala-Ser (mutant enzyme R137S, at pH 7.2 and 37°C) [Chlamydia trachomatis]; 45.3 s-1 for N-formyl-Met-Ala-Ser (mutant enzyme F134C/R137S, at pH 7.2 and 37°C) [Chlamydia trachomatis]
kcat/KM: 0.948 mM-1 s-1 for N-formyl-Met-Ala-Ser (mutant enzyme F134C/R137S, at pH 7.2 and 37°C) [Chlamydia trachomatis]; 1.296 mM-1 s-1 for N-formyl-Met-Ala-Ser (wild type enzyme, at pH 7.2 and 37°C) [Chlamydia trachomatis]; 2.143 mM-1 s-1 for N-formyl-Met-Ala-Ser (mutant enzyme F134C, at pH 7.2 and 37°C) [Chlamydia trachomatis]; 2.387 mM-1 s-1 for N-formyl-Met-Ala-Ser (mutant enzyme R137S, at pH 7.2 and 37°C) [Chlamydia trachomatis]
Expression: up-regulated (the GR10 mutation increases transcription from the chlamydial peptide deformylase promoter by stabilizing interactions between the C-terminal domain of the RNA polymerase alpha subunit and upstream DNA) [Chlamydia trachomatis]
Variants: F134C (the mutation alters the enzyme activity (nearly 2fold higher Km and increased kcat value as compared with the wild type enzyme) and affects protein stability) [Chlamydia trachomatis]; F134C/R137S (the mutation alters the enzyme activity (nearly 10fold higher Km, increased kcat and 27% decrease in the kcat/Km value as compared with the wild type enzyme) and is 6.3fold more resistant towards inhibitor GM6001 as the wild type enzyme) [Chlamydia trachomatis]; R137S (the mutation alters the enzyme activity (nearly 2fold higher Km and increased kcat value as compared with the wild type enzyme) and affects protein stability) [Chlamydia trachomatis]
Cloning: expressed in Escherichia coli strain ArcticExpress [Chlamydia trachomatis]
Purification: TALON affinity metal resin column chromatography [Chlamydia trachomatis]
Names used: Chlamydia trachomatis []

Rodrigues-Poveda, C.A.; Perez-Moreno, G.; Vidal, A.E.; Urbina, J.A.; Gonzalez-Pacanowska, D.; Ruiz-Perez, L.M. Kinetic analyses and inhibition studies reveal novel features in peptide deformylase 1 from Trypanosoma cruzi (2012), Mol. Biochem. Parasitol., 182, 83-87.
Organisms: Trypanosoma cruzi
Substrates and products: N-formyl-Met-Ala-Ser + H2O -> formate + Met-Ala-Ser
Metals and ions: Cu2+ (the enzyme is strongly activated by Cu2+ with 50% increase of activity at 0.05 mM); Co2+, Mg2+, Mn2+ do not significantly affect the enzyme activity
Activators (+): 1,10-phenanthroline (1-5 mM strongly activates deformylase activity, activity increases 6fold at 1 mM); EDTA (1-20 mM strongly activates deformylase activity, activity increases up to 70% at 10 mM); N-formyl-Met-Ala-Ser (the activity increases with substrate concentration up to 35 mM)
Inhibitors (-): not inhibited by actinonin; N-formyl-Met-Ala-Ser (the enzyme activity of truncated PDF-1DeltaN37 is inhibited by an excess of N-formyl-Met-Ala-Ser substrate); Ni2+ (less than 40% residual activity at 0.1 mM)
KM: 22.37 mM for N-formyl-Met-Ala-Ser (truncated PDF-1DeltaN37, in 50 mM KH2PO4, pH 7.5, at 37°C)
kcat: 0.093 s-1 for N-formyl-Met-Ala-Ser (truncated PDF-1DeltaN37, in 50 mM KH2PO4, pH 7.5, at 37°C)
Subunits: x * 28000-30000, SDS-PAGE
Cloning: expressed in Escherichia coli
Purification: metal-affinity chromatography
Names used: PDF-1; peptide deformylase 1

Che, X.; Hu, J.; Wang, L.; Zhu, Z.; Xu, Q.; Lv, J.; Fu, Z.; Sun, Y.; Sun, J.; Lin, G.; Lu, R.; Yao, Z. Expression, purification, and activity assay of peptide deformylase from Escherichia coli and Staphylococcus aureus (2011), Mol. Cell. Biochem., 357, 47-54.
Organisms: Staphylococcus aureus, Staphylococcus aureus Mu50
Substrates and products: N-formyl-Met-Val-Ser + H2O -> formate + Met-Val-Ser [Staphylococcus aureus, Staphylococcus aureus Mu50]
Metals and ions: Fe2+ (the imidazole ring of histidine can combine with a metal ion such as iron. The activity of the iron form of the enzyme is higher than the nickel form) [Staphylococcus aureus]; Ni2+ (the imidazole ring of histidine can combine with a metal ion such as nickel. The activity of the iron form of the enzyme is higher than the nickel form) [Staphylococcus aureus]
Inhibitors (-): actinonin (actinonin does exert a significant inhibitory effect on enzyme activity in the presence of 0.25 mM substrate (complete inhibition at 10 nM)) [Staphylococcus aureus]; there is no significant inhibitory effect of actinonin on enzyme activity when the concentration of substrate is 4 mM [Staphylococcus aureus]
Subunits: x * 20000, SDS-PAGE [Staphylococcus aureus]
Molecular weight: 20000 Da (x * 20000, SDS-PAGE) [Staphylococcus aureus]
Stability: PDF has high activity in Tris buffer, but low activity in HEPES and NaH2PO4 buffers [Staphylococcus aureus]
Cloning: expressed in Escherichia coli BL21(DE3) cells [Staphylococcus aureus]
Purification: Q-Sepharose column chromatography and Sephacryl S-300 gel filtration [Staphylococcus aureus]
Names used: Staphylococcus aureus []

Fieulaine, S.; Boularot, A.; Artaud, I.; Desmadril, M.; Dardel, F.; Meinnel, T.; Giglione, C. Trapping conformational states along ligand-binding dynamics of peptide deformylase: the impact of induced fit on enzyme catalysis (2011), PLoS Biol., 9, e1001066.
Organisms: Arabidopsis thaliana
Protein: PDF1B (Q9FUZ2)
Substrates and products: N-formyl-Met-Ala-Ser + H2O -> formate + Met-Ala-Ser
Inhibitors (-): actinonin slow, tight-binding inhibitor
Variants: G41A the mutant shows strongly reduced Km and kcat values compared to the wild type enzyme; G41M the kcat/Km value is reduced by three orders of magnitude due to large decrease in the kcat value (to 1%) compared to the wild type enzyme; G41Q the kcat/Km value is reduced by three orders of magnitude due to large decrease in the kcat value (to 0.4%) compared to the wild type enzyme; I130A the mutant protein exhibits strongly reduced kcat and Km values but shows no change in overall stability compared to the wild type; I130F the mutant protein exhibits strongly reduced kcat and Km values but shows no change in overall stability compared to the wild type; I42A the mutant shows increased Km and reduced kcat values compared to the wild type enzyme; I42F the mutant shows increased Km and reduced kcat values compared to the wild type enzyme; I42N the mutant shows decreased Km and kcat values compared to the wild type enzyme; I42W the mutant shows decreased Km and kcat values compared to the wild type enzyme
Crystal structure: sitting drop vapor diffusion method, using 15%-20% (w/v) PEG-3350 and either 0.1 or 0.2 M zinc acetate
Purification: Q-Sepharose column chromatography, Superdex-75 gel filtration, and Mono Q column chromatography
Names used: PDF1B
Ki (mM): 0.00014 actinonin at 37°C, pH not specified in the publication

Fernandez-San Millan, A.; Obregon, P.; Veramendi, J. Over-expression of peptide deformylase in chloroplasts confers actinonin resistance, but is not a suitable selective marker system for plastid transformation (2011), Transgenic Res., 20, 613-624.
Organisms: Arabidopsis thaliana
Substrates and products: N-formyl-Met-Ala-Ser + H2O -> formate + Met-Ala-Ser
Inhibitors (-): actinonin (over 80% inhibition of the recombinant enzymatic activity is observed at 10 nM actinonin)
Subunits: x * 25000, mature enzyme, SDS-PAGE
Molecular weight: 25000 Da (x * 25000, mature enzyme, SDS-PAGE)
Cloning: expressed in Nicotiana tabacum chloroplasts
Purification: Ni-nitrilotriacetate agarose chromatography
Application: PDF1B is not an appropriate selective marker for chloroplast transformation
Names used: PDF1B

Lee, S.J.; Lee, S.J.; Lee, S.K.; Yoon, H.J.; Lee, H.H.; Kim, K.K.; Lee, B.J.; Lee, B.I.; Suh, S.W. Structures of Staphylococcus aureus peptide deformylase in complex with two classes of new inhibitors (2012), Acta Crystallogr. Sect. D, 68, 784-793.
Organisms: Staphylococcus aureus, Staphylococcus aureus ATCC 6538p
Substrates and products: formyl-Met-Ala-Ser + H2O -> formate + Met-Ala-Ser [Staphylococcus aureus, Staphylococcus aureus ATCC 6538p]
Metals and ions: Zn2+ (a zinc-metalloenzyme) [Staphylococcus aureus]
Inhibitors (-): (2R)-N-[(2S)-1-{4-[(2H-1,3-benzodioxol-5-yl)methyl]piperazin-1-yl}-3,3-dimethyl-1-oxobutan-2-yl]-2-(cyclopentylmethyl)-3-[formyl(hydroxy)amino]propanamide [Staphylococcus aureus]; actinonin [Staphylococcus aureus]; effects of inhibitors on the enzyme structure, overview [Staphylococcus aureus]; N-(5-fluoro-1-hydroxypyridin-1-ium-2-yl)-1-[(2R)-2-[[formyl(hydroxy)amino]methyl]hexanoyl]prolinamide [Staphylococcus aureus]; N-[(2-methoxyphenyl)carbamoyl]-3-methyl-L-valyl-N2-(cyclopentylmethyl)-N-hydroxyglycinamide (binding structure, overview) [Staphylococcus aureus]; N-[(2R,4S)-2-butyl-4-[[(2-fluorophenyl)carbamoyl]amino]-5-methyl-3-oxohexyl]-N-hydroxyformamide (binding structure, overview) [Staphylococcus aureus]; N-[(2R,4S)-2-butyl-5-methyl-4-[[(5-methylpyridin-2-yl)carbamoyl]amino]-3-oxohexyl]-N-hydroxyformamide (binding structure, overview) [Staphylococcus aureus]; N-[(3,5-difluorophenyl)carbamoyl]-3-methyl-L-valyl-N2-(cyclopentylmethyl)-N-hydroxyglycinamide (binding structure, overview) [Staphylococcus aureus]
Ki: 0.0000112 mM for N-[(2R,4S)-2-butyl-5-methyl-4-[[(5-methylpyridin-2-yl)carbamoyl]amino]-3-oxohexyl]-N-hydroxyformamide (pH 7.0, temperature not specified in the publication) [Staphylococcus aureus]; 0.0000351 mM for N-[(2R,4S)-2-butyl-4-[[(2-fluorophenyl)carbamoyl]amino]-5-methyl-3-oxohexyl]-N-hydroxyformamide (pH 7.0, temperature not specified in the publication) [Staphylococcus aureus]; 0.0000524 mM for N-[(3,5-difluorophenyl)carbamoyl]-3-methyl-L-valyl-N2-(cyclopentylmethyl)-N-hydroxyglycinamide (pH 7.0, temperature not specified in the publication) [Staphylococcus aureus]; 0.0000849 mM for N-[(2-methoxyphenyl)carbamoyl]-3-methyl-L-valyl-N2-(cyclopentylmethyl)-N-hydroxyglycinamide (pH 7.0, temperature not specified in the publication) [Staphylococcus aureus]
Function: physiological function (peptide deformylase catalyzes the removal of the formyl group from the N-terminal methionine residue in newly synthesized polypeptides, which is an essential process in bacteria) [Staphylococcus aureus]
pH optimum: 9.5 (assay at) [Staphylococcus aureus]
Crystal structure: purified recombinant His6-tagged enzyme in complex with four hydroxamate inhibitors, hanging drop vapour-diffusion method, mixing of 30 mg/ml protein in 20 mM Tris-HCl, pH 7.5, and 120 mM NaCl, with reservoir solution consisting of 23% w/v PEG 4000, 50 mM Tris-HCl pH 8.5, 15% v/v glycerol, 100 mM MgCl2, 20mM CaCl2, X-ray diffraction structure determination and analysis at resolutions of 1.90-2.30 A [Staphylococcus aureus]
Cloning: recombinant overexpression of C-terminally His6-tagged enzyme in Escherichia coli strain C41 (DE3) [Staphylococcus aureus]
Purification: recombinant C-terminally His6-tagged enzyme from Escherichia coli strain C41 (DE3) by nickel affinity chromatography, gel filtration, and ultrafiltration [Staphylococcus aureus]
Names used: Staphylococcus aureus []

Fieulaine, S.; Desmadril, M.; Meinnel, T.; Giglione, C. Understanding the highly efficient catalysis of prokaryotic peptide deformylases by shedding light on the determinants specifying the low activity of the human counterpart (2014), Acta Crystallogr. Sect. D, 70, 242-252.
Organisms: Homo sapiens
Protein: PDF (Q9HBH1)
Substrates and products: formyl-Met-Ala-Ser + H2O -> formate + Met-Ala-Ser
Metals and ions: Zn2+ (dependent on)
Inhibitors (-): actinonin (binding structure to the enzyme, overview)
Function: evolution (peptide deformylases constitute a large subfamily of hydrolytic enzymes related to the thermolysin-metzincin HEXXH motif-containing family of metalloproteases. Peptide deformylases are classified into four subtypes based on the structural and sequence similarity of specific conserved domains. All PDFs share a similar three-dimensional structure, are functionally interchangeable in vivo and display similar properties in vitro, indicating that their molecular mechanism has been conserved during evolution. The human mitochondrial enzyme is the only exception as despite its conserved fold it reveals a unique substrate-binding pocket together with an unusual kinetic behaviour, structural basis, overview); enzyme structure comparison to plant enzyme from Arabidopsis thaliana, overview. A cysteine residue is involved in metal coordination within the active site, together with the two histidines from the thermolysin-metzincin HEXXH motif. The natural product tripeptide Met-Ala-Ser does not change the unfolding process of the protein, binding structure of the peptide to the enzyme, overview; physiological function (the enzyme is essential and involved in the essential removal of the formyl group from the N-terminal methionine during the early phase of protein translation, barely after the nascent chain has emerged from the ribosome)
Localisation: mitochondrion
Variants: C50G (site-directed mutagenesis); C50G/E115L (site-directed mutagenesis, the mutant shows increased activity compared to the wild-type enzyme); E115L (site-directed mutagenesis, the mutant shows increased activity compared to the wild-type enzyme)
Subunits: dimer (2 * 22300, recombinant enzyme, in solution, mainly, SDS-PAGE)
Molecular weight: 22300 Da (2 * 22300, recombinant enzyme, in solution, mainly, SDS-PAGE); 46100 Da (recombinant enzyme, gel filtration)
Thermal stability: 45 °C (Tm value of the truncated human PDF-like protein)
Crystal structure: purified recombinant C-terminally His6-tagged truncated enzyme free or complexed with inhibitor actinonin or natural product peptide Met-Ala-Ser, PEG 5000 MME or PEG 6000 are employed as a precipitant, crystallization with or without 15 mM actinonin, free crystal soaking in 10 mM Met-Ala-Ser, usage of 15% PEG 5000 MME or PEG 6000, 100 mM MES buffer pH 5.5, 20% glycerol for cryoprotection, X-ray diffraction structure determination and analysis at 2.0-2.4 A resolution, molecular replacement
Cloning: sequence comparison, recombinant expression of C-terminally His6-tagged human-like PDF protein, composed of 197 residues
Purification: recombinant C-terminally His6-tagged truncated enzyme by nickel affinity and anion exchange chromatography, followed by gel filtration and ultrafiltration to homogeneity
Names used: Homo sapiens

Tran, H.T.; Pham, T.V.; Ngo, H.P.; Hong, M.K.; Ahn, Y.J.; Kang, L.W. Expression, crystallization and preliminary X-ray crystallographic analysis of peptide deformylase from Campylobacter jejuni (2013), Acta Crystallogr. Sect. F, 69, 1120-1122.
Organisms: Campylobacter jejuni
Protein: gene def
Crystal structure: purified recombinant detagged enzyme, hanging drop vapour diffusion method, mixing of 900 nl of 6 mg/ml protein in 20 mM TrisHCl pH 8.0, 20 mM NaCl, 3 mM 2-mercaptoethanol, with 900 nl reservoir solution containing 2 M zinc acetate dihydrate, 20% w/v PEG 3350, pH 6.4, and euilibration against 1 ml reservoir solution, microseeding and buffer optimization, 4 days, X-ray diffraction structure determination and analysis at 2.9 A resolution
Cloning: gene def, recombinant expression of the enzyme, containing an N-terminal His6-tag followed by a Tobacco etch virus protease cleavage site and three alanine residues before the NdeI site to facilitate purification of the expressed protein, in Escherichia coli strain BL21(DE3)
Purification: recombinant His6-tagged enzyme from Escherichia coli strain BL21(DE3) by nickel affinity chromatography, tag cleavage by TEV protease, cation exchange chromatography and dialysis

O'Dwyer, K.; Hackel, M.; Hightower, S.; Hoban, D.; Bouchillon, S.; Qin, D.; Aubart, K.; Zalacain, M.; Butler, D. Comparative analysis of the antibacterial activity of a novel peptide deformylase inhibitor, GSK1322322 (2013), Antimicrob. Agents Chemother., 57, 2333-2342.
Organisms: Haemophilus influenzae, Moraxella catarrhalis, Staphylococcus aureus, Streptococcus pyogenes, Streptomyces pneumoniae
Inhibitors (-): (2R)-N-[(2S)-1-{4-[(2H-1,3-benzodioxol-5-yl)methyl]piperazin-1-yl}-3,3-dimethyl-1-oxobutan-2-yl]-2-(cyclopentylmethyl)-3-[formyl(hydroxy)amino]propanamide [Moraxella catarrhalis]; actinonin [Moraxella catarrhalis]; GSK1322322 (an enzyme inhibitor being developed for the intravenous and oral treatment of acute bacterial skin and skin structure infections of humans and hospitalized patients with community-acquired pneumonia. The compound shows good antibacterial activity against common RTI and SSSI pathogens, overview) [Haemophilus influenzae, Staphylococcus aureus, Streptococcus pyogenes, Streptomyces pneumoniae]; N-(5-fluoro-1-hydroxypyridin-1-ium-2-yl)-1-[(2R)-2-[[formyl(hydroxy)amino]methyl]hexanoyl]prolinamide [Moraxella catarrhalis]; N-[(2R)-2-(cyclopentylmethyl)-3-(2-{5-fluoro-6-[(9aS)-hexahydropyrazino[2,1-c][1,4]oxazin-8(1H)-yl]-2-methylpyrimidin-4-yl}hydrazinyl)-3-oxopropyl]-N-hydroxyformamide (an enzyme inhibitor being developed for the intravenous and oral treatment of acute bacterial skin and skin structure infections of humans and hospitalized patients with community-acquired pneumonia. The compound shows good antibacterial activity against common RTI and SSSI pathogens, overview) [Moraxella catarrhalis]
Names used: peptide deformylase [Staphylococcus aureus, Haemophilus influenzae, Streptococcus pyogenes, Moraxella catarrhalis, Streptomyces pneumoniae]

Cui, K.; Lu, W.; Zhu, L.; Shen, X.; Huang, J. Caffeic acid phenethyl ester (CAPE), an active component of propolis, inhibits Helicobacter pylori peptide deformylase activity (2013), Biochem. Biophys. Res. Commun., 435, 289-294.
Organisms: Helicobacter pylori
Metals and ions: Zn2+ (dependent on, metalloenzyme)
Inhibitors (-): (2R)-N-[(1S)-1-(dimethylcarbamoyl)-2,2-dimethylpropyl]-2-[[formyl(hydroxy)amino]methyl]hexanamide (i.e. BB-3497); (2R)-N-[(2S)-1-{4-[(2H-1,3-benzodioxol-5-yl)methyl]piperazin-1-yl}-3,3-dimethyl-1-oxobutan-2-yl]-2-(cyclopentylmethyl)-3-[formyl(hydroxy)amino]propanamide (i.e. BB-83698); actinonin (95% inhibition at 0.01 mM, competitive, locates near the active site and plugs the substrate tunnel to prevent the substrate from accessing the catalytic site); caffeic acid phenethyl ester (CAPE, an active component of propolis, 75% inhibition at 0.01 mM, the competitive inhibitor blocks the substrate entrance, preventing substrate from approaching the active site, but CAPE does not have chelate interaction with HpPDF and does not disrupt the metal-dependent catalysis); inhibition mechanism and kinetics, overview. No significant inhibition by caffeic acid, ferulic acid, chlorogenic acid, genistein, curcumin, naringenin, hesperitin, chrysin,apigenin, luteolin, kaempferol, myricetin, silibinin, and rutin at 0.01 mM; N-formylhydroxylamine (i.e. LBM-415); N-[(2R)-2-(cyclopentylmethyl)-3-(2-{5-fluoro-6-[(9aS)-hexahydropyrazino[2,1-c][1,4]oxazin-8(1H)-yl]-2-methylpyrimidin-4-yl}hydrazinyl)-3-oxopropyl]-N-hydroxyformamide (i.e. GSK1322322); tert-butyl 1-[(2R)-2-[2-(hydroxyamino)-2-oxoethyl]hexanoyl]-L-prolinate (i.e. VRC-3375); VRC-4307
IC50: 0.00017 mM for actinonin (pH and temperature not specified in the publication); 0.00402 mM for caffeic acid phenethyl ester (pH and temperature not specified in the publication)
Crystal structure: ligand-free enzyme, and complxed with inhibitors actinonin and caffeic acid phenethyl ester, hanging drop vapour diffusion method, condition screening, using 0.1 M HEPES, pH 7.5, 70% v/v MPD, mixing of 0.001 ml protein and reservoir solution each, and equilibration against 0.5 ml of reservoir solution, 17°C, X-ray diffraction structure determination and analysis at 1.66-1.70 A resolution
Names used: Helicobacter pylori

Randhawa, H.; Chikara, S.; Gehring, D.; Yildirim, T.; Menon, J.; Reindl, K.M. Overexpression of peptide deformylase in breast, colon, and lung cancers (2013), BMC Cancer, 13, 321.
Organisms: Homo sapiens
Protein: PDF (Q9HBH1)
Inhibitors (-): actinonin (enzyme inhibitor, inhibits the growth of both cancer and non-cancer cell lines)
Function: malfunction (inhibition of the MEK/ERK, but not PI3K or mTOR, pathway reduces the expression of the enzyme in both colon and lung cancer cell lines); physiological function (the MEK/ERK pathway plays a role in regulating the expression of the peptide deformylase in human tissues, overview. The enzyme may act as an oncogene to promote cancer cell proliferation)
Expression: down-regulated (inhibition of the MEK/ERK, but not PI3K or mTOR, pathway reduces the expression of the enzyme in both colon and lung cancer cell lines)
Localisation: mitochondrion
Source tissue: A-549 cell; breast; CCD-18Co cell; colon; HS578Bst cell; HS578T cell; Hs888Lu cell; HT-29 cell; kidney; liver; lung; expression pattern of the enzyme in cancerous tissues, overview; various types of cancer cell lines from breast, colon, kidney, liver, lung, ovarian, prostate, or thyroid. The enzyme levels are elevated in cancer cell lines compared to non-cancer lines, PDF mRNA levels are significantly increased in breast, colon, and lung cancer samples; ovary; PC-3 cell; PrEC cell; prostate; thyroid
Subunits: x * 20000, SDS-PAGE
Molecular weight: 20000 Da (x * 20000, SDS-PAGE)
Names used: Homo sapiens

Yang, S.; Shi, W.; Xing, D.; Zhao, Z.; Lv, F.; Yang, L.; Yang, Y.; Hu, W. Synthesis, antibacterial activity, and biological evaluation of formyl hydroxyamino derivatives as novel potent peptide deformylase inhibitors against drug-resistant bacteria (2014), Eur. J. Med. Chem., 86, 133-152.
Organisms: Escherichia coli, Staphylococcus aureus, Staphylococcus epidermidis
Protein: different strains [Escherichia coli, Staphylococcus aureus]
Inhibitors (-): (2R)-N-[(2S)-1-{4-[(2H-1,3-benzodioxol-5-yl)methyl]piperazin-1-yl}-3,3-dimethyl-1-oxobutan-2-yl]-2-(cyclopentylmethyl)-3-[formyl(hydroxy)amino]propanamide [Escherichia coli, Staphylococcus aureus, Staphylococcus epidermidis]; (2S)-1-{(2R)-2-(cyclopentylmethyl)-3-[formyl(hydroxy)amino]propanoyl}-N-(5-methyl-1,3-thiazol-2-yl)-2,5-dihydro-1H-pyrrole-2-carboxamide [Escherichia coli]; (2S,3aR,7aS)-1-((R)-2-((N-hydroxyformamido)methyl)hexanoyl)-N-(5-methylpyridin-2-yl)octahydro-1H-indole-2-carboxamide [Escherichia coli, Staphylococcus aureus, Staphylococcus epidermidis]; (2S,3aR,7aS)-1-((R)-2-((N-hydroxyformamido)methyl)hexanoyl)-N-(5-methylthiazol-2-yl)octahydro-1H-indole-2-carboxamide [Escherichia coli, Staphylococcus aureus, Staphylococcus epidermidis]; (2S,3aR,7aS)-1-((R)-3-cyclopentyl-2-((N-hydroxyformamido)methyl)propanoyl)-N-(5-fluoropyridin-2-yl)octahydro-1H-indole-2-carboxamide [Escherichia coli, Staphylococcus aureus, Staphylococcus epidermidis]; (2S,3aR,7aS)-1-((R)-3-cyclopentyl-2-((N-hydroxyformamido)methyl)propanoyl)-N-(5-methylpyridin-2-yl)octahydro-1H-indole-2-carboxamide [Escherichia coli, Staphylococcus aureus, Staphylococcus epidermidis]; (2S,3aR,7aS)-1-((R)-3-cyclopentyl-2-((N-hydroxyformamido)methyl)propanoyl)-N-(5-methylthiazol-2-yl)octahydro-1H-indole-2-carboxamide [Escherichia coli, Staphylococcus aureus, Staphylococcus epidermidis]; (2S,4S)-1-((R)-3-cyclopentyl-2-((N-hydroxyformamido)methyl)propanoyl)-4-fluoro-N-(5-methylthiazol-2-yl)pyrrolidine-2-carboxamide [Escherichia coli, Staphylococcus aureus, Staphylococcus epidermidis]; (2S,4S)-1-((R)-3-cyclopentyl-2-((N-hydroxyformamido)methyl)propanoyl)-4-methyl-N-(5-methylthiazol-2-yl)pyrrolidine-2-carboxamide [Escherichia coli, Staphylococcus aureus, Staphylococcus epidermidis]; (2S,4S)-4-fluoro-1-((R)-2-((N-hydroxyformamido)methyl)hexanoyl)-N-(5-methylthiazol-2-yl)pyrrolidine-2-carboxamide [Escherichia coli, Staphylococcus aureus, Staphylococcus epidermidis]; (S)-1-((R)-2-(((formyl-hydroxyamino)methyl)hexanoyl)-N-(5-fluoro-1-oxido-pyridin)-2-yl)-2,5-dihydro-1H-pyrrole-2-carboxamide [Escherichia coli, Staphylococcus aureus, Staphylococcus epidermidis]; (S)-1-((R)-2-((formyl(hydroxy)amino)methyl)hexanoyl)-N-(2-bromophenyl)-2,5-dihydro-1H-pyrrole-2-carboxamide [Escherichia coli, Staphylococcus aureus, Staphylococcus epidermidis]; (S)-1-((R)-2-((formyl(hydroxy)amino)methyl)hexanoyl)-N-(2-chlorophenyl)-2,5-dihydro-1H-pyrrole-2-carboxamide [Escherichia coli, Staphylococcus aureus, Staphylococcus epidermidis]; (S)-1-((R)-2-((formyl(hydroxy)amino)methyl)hexanoyl)-N-(3-bromophenyl)-2,5-dihydro-1H-pyrrole-2-carboxamide [Escherichia coli, Staphylococcus aureus, Staphylococcus epidermidis]; (S)-1-((R)-2-((formyl(hydroxy)amino)methyl)hexanoyl)-N-(4-bromophenyl)-2,5-dihydro-1H-pyrrole-2-carboxamide [Escherichia coli, Staphylococcus aureus, Staphylococcus epidermidis]; (S)-1-((R)-2-((formyl(hydroxy)amino)methyl)hexanoyl)-N-(4-chlorophenyl)-2,5-dihydro-1H-pyrrole-2-carboxamide [Escherichia coli, Staphylococcus aureus, Staphylococcus epidermidis]; (S)-1-((R)-2-((formyl-hydroxyamino)methyl)hexanoyl)-N-(5-fluoropyridin-2-yl)-2,5-dihydro-1H-pyrrole-2-carboxamide [Escherichia coli, Staphylococcus aureus, Staphylococcus epidermidis]; (S)-1-((R)-2-((N-hydroxyformamido)methyl)hexanoyl)-4-methylene-N-(5-methylthiazol-2-yl)pyrrolidine-2-carboxamide [Escherichia coli, Staphylococcus aureus, Staphylococcus epidermidis]; (S)-1-((R)-2-((N-hydroxyformamido)methyl)hexanoyl)-4-methylene-N-phenylpyrrolidine-2-carboxamide [Escherichia coli, Staphylococcus aureus, Staphylococcus epidermidis]; (S)-1-((R)-2-((N-hydroxyformamido)methyl)hexanoyl)-N-((R)-1-phenylethyl)-2,5-dihydro-1H-pyrrole-2-carboxamide [Escherichia coli, Staphylococcus aureus, Staphylococcus epidermidis]; (S)-1-((R)-2-((N-hydroxyformamido)methyl)hexanoyl)-N-((S)-1-phenylethyl)-2,5-dihydro-1H-pyrrole-2-carboxamide [Escherichia coli, Staphylococcus aureus, Staphylococcus epidermidis]; (S)-1-((R)-2-((N-hydroxyformamido)methyl)hexanoyl)-N-(4-methoxyphenyl)-2,5-dihydro-1H-pyrrole-2-carboxamide [Escherichia coli, Staphylococcus aureus, Staphylococcus epidermidis]